Reduction, androstenedione
Key event 1611, AOP-Wiki

Level of organisation: Tissue
Upstream events: Inhibition, Cytochrome P450 enzyme (CYP17A1) activity
Downstream events: Decrease, circulating testosterone levels
Taxa (evidence): mammals (high)
Life stages: All life stages (high)
Sex: Mixed (high)

Part of:
- Inhibition of 17α-hydrolase/C 10,20-lyase (Cyp17A1) activity leads to birth reproductive defects (cryptorchidism) in male (mammals) (AOP 288, as key event)

How it works:
Androstenedione is an intermediate in sex steroid biosynthesis being the precursor of steroid hormones like testosterone and estrone. Androstenedione is synthesised from 17-OH-progesterone by the enzyme CYP17A1 or from dehydroepiandrosterone (DHEA) by the enzyme 3-beta-hydroxysteroid dehydrogenase (3-beta-HSD). Androstenedione can be converted to testosterone by the enzyme 17-beta-hydroxysteroid dehydrogenase (17-beta-HSD3) and to estrone by the enzyme CYP19. A reduction in the upstream substrates or specific enzyme inhibition of CYP17A1 or 3-beta-HSD can result in reduced androstenedione levels (Burris-Hiday, 2021; Kepna, 2015; Naamneh Elzenaty, 2022; O'Donnell, 2022; Wróbel, 2023; Yadav, 2017; Ye, 2014).

How it is measured or detected:
There is no OECD test guideline for the measurement of androstenedione but androstenedione can be measured using a high-throughout assay using the H295R cell line (Karmaus, 2016). Competitive immunoenzymatic colorimetric methods (ELISA) for quantitative determination of androstenedione concentration in serum or plasma are available.
Androstenedione synthesis can be monitored using radiolabeled steroid precursor in association with High Performance Liquid Chromatography (HPLC). During synthesis, steroids will incorporate the radioactive label which can be afterwards, used for quantification. First of all, HPLC combined with internal standards can be used for steroids collection, fractionation and identification. Once separated from the other steroids, androstenedione can be finally quantified using liquid scintillation spectrometry.
Considerations for measurement of hormone levels have been described by ECHA and EFSA (2018) and Stanislaus (2012).

Taxonomic applicability:
Taxonomic applicability
Androstenedione is present in mammals. There is a species difference in the synthesis of androstenedione. The precursor in rodents is mainly 17-OH-progesterone whereas the precursor in humans and primates is mainly DHEA since conversion of 17-OH-progesterone to androstenedione is inefficient (O'Donnell, 2022).
Life stage applicability
Androstenedione is present from fetal period throughout life (Naamneh Elzenaty, 2022).
Sex applicability
Androstenedione is present both in males and females (Naamneh Elzenaty, 2022).

References:
Burris-Hiday SD, and Scott EE. 2021. ‘Steroidogenic Cytochrome P450 17A1 Structure and Function.’ Molecular and Cellular Endocrinology 528 (May): 111261. https://doi.org/10.1016/j.mce.2021.111261.
ECHA and EFSA (2018). Guidance for the identification of endocrine disruptors in the context of Regulations (EU) No 528/2012 and (EC) No 1107/2009. EFSA Journal 2018;16(6):5311, 135 pp. https://doi.org/10.2903/j.efsa.2018.5311. ECHA-18-G-01-EN.
Karmaus AL, Colleen M. Toole, Dayne L. Filer, Kenneth C. Lewis, Matthew T. Martin, High-Throughput Screening of Chemical Effects on Steroidogenesis Using H295R Human Adrenocortical Carcinoma Cells, Toxicological Sciences, Volume 150, Issue 2, April 2016, Pages 323–332, https://doi.org/10.1093/toxsci/kfw002
Kempná P, Marti N, Udhane S, and Flück CE. 2015. ‘Regulation of Androgen Biosynthesis - A Short Review and Preliminary Results from the Hyperandrogenic Starvation NCI-H295R Cell Model.’ Molecular and Cellular Endocrinology 408 (June): 124–32. https://doi.org/10.1016/j.mce.2014.12.015.
Naamneh Elzenaty R, du Toit T, and Flück CE. 2022. ‘Basics of Androgen Synthesis and Action.’ Best Practice & Research. Clinical Endocrinology & Metabolism 36 (4): 101665. https://doi.org/10.1016/j.beem.2022.101665.
O’Donnell L, Whiley PAF, and Loveland KL. 2022. ‘Activin A and Sertoli Cells: Key to Fetal Testis Steroidogenesis.’ Frontiers in Endocrinology 13: 898876. https://doi.org/10.3389/fendo.2022.898876.
Stanislaus, D., Andersson, H., Chapin, R., Creasy, D., Ferguson, D., Gilbert, M., Rosol, T. J., Boyce, R. W., & Wood, C. E. (2012). Society of Toxicologic Pathology Position Paper: Review Series: Assessment of Circulating Hormones in Nonclinical Toxicity Studies: General Concepts and Considerations. Toxicologic Pathology, 40(6), 943–950. https://doi.org/10.1177/0192623312444622
Wróbel TM, Jørgensen FS, Pandey AV, Grudzińska A, Sharma K, Yakubu J, and Björkling F. 2023. ‘Non-Steroidal CYP17A1 Inhibitors: Discovery and Assessment.’ Journal of Medicinal Chemistry 66 (10): 6542–66. https://doi.org/10.1021/acs.jmedchem.3c00442.
Yadav R, Petrunak EM, Estrada DF, and Scott EE. 2017. ‘Structural Insights into the Function of Steroidogenic Cytochrome P450 17A1.’ Molecular and Cellular Endocrinology 441 (February): 68–75. https://doi.org/10.1016/j.mce.2016.08.035.
Ye L, Guo J, and Ge RS. 2014. ‘Environmental Pollutants and Hydroxysteroid Dehydrogenases.’ Vitamins and Hormones 94: 349–90. https://doi.org/10.1016/B978-0-12-800095-3.00013-4.